Caption: Schematic model of state-dependent activity changes in STN CaMKIIα-expressing neurons and the STN–VP pathway during propofol anesthesia
Paper: Subthalamic CaMKIIα-expressing neurons facilitate recovery from propofol anesthesia via the STN–ventral pallidum pathway. Shangqin Bai, et al. Cell Biol Toxicol. 2026 May 4;42(1). PMC13287289, F9
Pathway figure: Subthalamic CaMKIIAlpha-expressing neurons facilitate recovery from propofol anesthesia via the STN–ventral pallidum pathway
